Reaction: (R)-carnitine (MNXM1105737) + H(+) (MNXM1) + Co(I) corrinoid protein (MNXM5691) = (3R)-4-(dimethylamino)-3-hydroxybutanoate (MNXM1374505) + Methyl-Co(III) corrinoid protein (MNXM5822)
Mass and charge balanced.
Compounds:
- (R)-carnitine (MNXM1105737; chebi:16347), C7H15NO3, charge 0, SMILES C[N+](C)(C)C[C@H](O)CC(=O)[O-]
- H(+) (MNXM1; mnx:PROTON), H, charge 1, SMILES [H+]
- Co(I) corrinoid protein (MNXM5691; keggC:C06021), C19CoN4*21, charge 0, SMILES [*]/C1=C2/N=C(/C([*])=C3\N=C(/C([*])=C4\N([Co])C([*])(C([*])([*])C4([*])[*])C4([*])N=C1C([*])([*])C4([*])[*])C([*])([*])C3([*])[*])C([*])([*])C2([*])[*]
- (3R)-4-(dimethylamino)-3-hydroxybutanoate (MNXM1374505; chebi:183234), C6H13NO3, charge 0, SMILES C[NH+](C)C[C@H](O)CC(=O)[O-]
- Methyl-Co(III) corrinoid protein (MNXM5822; keggC:C06020), C20H3CoN4*21, charge 1, SMILES [*]/C1=C2/N=C(/C([*])=C3\N=C(/C([*])=C4\N([Co+]C)C([*])(C([*])([*])C4([*])[*])C4([*])N=C1C([*])([*])C4([*])[*])C([*])([*])C3([*])[*])C([*])([*])C2([*])[*]

The same reaction in each source database:
- KEGG: L-Carnitine + Co(I) corrinoid protein <=> Methyl-Co(III) corrinoid protein + L-Norcarnitine

Names: L-carnitine:[Co(I) quaternary-amine-specific corrinoid protein] Co-methyltransferase; L-carnitine--corrinoid protein Co-methyltransferase
EC numbers: 2.1.1.383 (L-carnitine--corrinoid protein Co-methyltransferase)
Source identifiers: KEGG R12930
MetaNetX MNXR199081
